Pathway: pentose phosphate pathway
Organism: Pseudomonas putida (strain W619)

Class: Carbohydrate degradation

Sub-pathway: D-ribose 5-phosphate from D-ribulose 5-phosphate (non-oxidative stage)
Step 1 of 1: Ribose-5-phosphate isomerase A, gene rpiA (PputW619_0315), UniProt B1J2A2, EC 5.3.1.6
  aldehydo-D-ribose 5-phosphate = D-ribulose 5-phosphate [RHEA:14657]
  Function: Catalyzes the reversible conversion of ribose-5-phosphate to ribulose 5-phosphate.
  Evidence for the pathway: by sequence model

Sub-pathway: D-glyceraldehyde 3-phosphate and beta-D-fructose 6-phosphate from D-ribose 5-phosphate and D-xylulose 5-phosphate (non-oxidative stage)
Step 2 of 3: Transaldolase, gene tal (PputW619_1685), UniProt B1J623, EC 2.2.1.2
  D-sedoheptulose 7-phosphate + D-glyceraldehyde 3-phosphate = D-erythrose 4-phosphate + beta-D-fructose 6-phosphate [RHEA:17053]
  Location: Cytoplasm
  Function: Transaldolase involved in the non-oxidative phase in the pentose phosphate pathway. Catalyzes the reversible conversion of sedoheptulose-7-phosphate and D-glyceraldehyde 3-phosphate into erythrose-4-phosphate and beta-D-fructose 6-phosphate. Transaldolase is important for the balance of metabolites in the pentose-phosphate pathway.
  Evidence for the pathway: by sequence model
